Organism: Bacillus amyloliquefaciens FZB42
Source: RegPrecise 3
Regulator type: Transcription factor
Regulation mode: repressor
Size: 2 genes in 1 operons
Method: comparative genomics reconstruction; positions are relative to the first gene's start codon

Regulated operons:
Operon yveG-padC
  Site: AAACGTGTAAATAGTTACATGTTT at -95 (score 7.1)
  yveG (RBAM_031740): Hypothetical protein
  padC (RBAM_031730): Phenolic acid decarboxylase (EC 4.1.1.-)

Regulon: PadR regulon
Biological process: Phenolic acid stress response
Effector: p-Coumaric acid; Ferulic acid
Regulator family: PadR
Regulator locus tag: RBAM_008450
Regulog: PadR - Bacillales
